SPECC1: innate immunity interactions
Curated in InnateDB. Organism: Homo sapiens.

- RNF2 interacts with SPECC1 (physical association). anti bait coimmunoprecipitation, epithelial cell, prostate gland, PMID 24457600; affinity chromatography technology, PMID 24457600